Pathway figure: Schematic graph shows the potential roles of Akt/GSK-3B signaling in DA and NE modulation of synaptic functions in the PFC
Paper: Norepinephrine versus Dopamine and their Interaction in Modulating Synaptic Function in the Prefrontal Cortex. Bo Xing, et al. Brain Res. ;1641(Pt B):217-233. PMC4879059, F4

Caption: Schematic graph shows the potential roles of Akt/GSK-3β signaling in DA and NE modulation of synaptic functions in the PFC. At presynaptic sites, activation of Akt down-regulates the expression of NET, which will result in an elevation of both DA and NE. At postsynaptic sites, activation of D1 receptors activates, but activation of D2 receptors inhibits, the cAMP/PKA/DARPP-32 signaling pathway to regulate both glutamatergic and GABAgeric receptor function. In addition, activation of D2 receptors also triggers β-arrestin2 binding with PP2A and Akt to form a complex. Within the complex, PP2A dephosphorylates and deactivates Akt, resulting in an activation of GSK-3β, which in turn down-regulates glutamatergic and GABAgeric receptor function. In addition to DA receptors, Akt/GSK-3β is probably also involved in β receptor-mediated regulation of synaptic transmission. Similarly, β receptors activate, but α2 receptors inhibit, the cAMP/PKA/DARPP-32 signaling pathway. In addition, activation of either α2 receptors or D2 receptors also stimulates PLC/PKC and PLC/IP3/Ca2 signaling, which will result in down-regulation of both glutamatergic and GABAgeric receptor function.
